Text mining of the figure suggests these Homo sapiens genes: CNR2, GPR55, APOE, MICE, DNMT3A, PARP1, MYC, CD9, CD63, CTSD, FABP5, CTSB, CD68, LIPA, LGALS3, GPNMB, LPL, TREM2, SPP1, PLIN2, CSTB, APOC1, ACP5, FABP4

Caption: Efferocytosis and inflammation. A: Dr. Sean Davies’s work at Vanderbilt University examined the role of N-acyl-phosphatidylethanolamine-hydrolyzing phospholipase D (NAPE-PLD) in macrophage efferocytosis and plaque stability. Impaired efferocytosis in atherosclerotic lesions increases necrotic core size and thins the fibrous cap. NAPE-PLD expression is reduced in atherosclerotic lesions. Treatment with FAEs and NAPE-PLD activators increased efferocytosis, promoting plaque resolution and fibrous cap stability, while NAPE-PLD inhibitors or genetic deletion decreased efferocytosis. B: Dr. Ira Tabas’s work at Columbia University examined the pathway of efferocytosis-mediated oxidized DNA repair and macrophage proliferation. Efferocytosis lowered oxidized DNA in macrophages via DNMT3A (DNA methyltransferase 3 alpha) and the repair enzymes PARP1 (Poly (ADP-ribose) polymerase 1) and MTH1 (MuT Homolog 1). This pathway drove efferocytosis-induced macrophage proliferation (EIMP), expanded the pool of pro-resolving macrophages, and supported tissue repair for atherosclerotic lesion regression. C: Dr. Jesse W. Williams’s work at the University of Minnesota described the transcriptional profiling of lipid-associated macrophages (LAMs). Comparative scRNA-seq analysis of LAMs across mice and human tissues identified a conserved core LAM gene signature, four transcriptionally distinct LAM subpopulations, and tissue-specific gene programs, providing a resource for understanding LAM heterogeneity and therapeutic targeting in chronic inflammation
Paper: From lipoprotein metabolism to blood clotting: Highlights of the 2025 Fredrickson lipid research conference. Alexis N. Smith, et al. J Lipid Res. 2026 May;67(5). PMC13196529, F3
Pathway figure: Efferocytosis and inflammation
